Candidate Homo sapiens genes, from OCR of the figure and alias matching: MAK, ELL, TNF, FADD, CASP3, MME, MMP3, SELE, SON

Caption: Signaling pathways associated with plasma cytokine elevations. (A) Th17 signaling pathway. (B) TNF signaling pathway.
Paper: Bioinformatics analysis of SARS-CoV-2 infection-associated immune injury and therapeutic prediction for COVID-19. Haomin Zhang, et al. 2021 Sep;1(1):20-28. PMC8447736, F4
Pathway figure: Bioinformatics analysis of SARS-CoV-2 infection-associated immune injury and therapeutic prediction for COVID-19
